Text mining of the figure suggests these Homo sapiens genes: OPTN, PINK1, BNIP3, NLRX1, NIPSNAP1, NIPSNAP2, PPTC7, BCL2L13

Caption: Pathway and mechanism of mitophagy. The decrease of membrane potential of damaged mitochondria induces the activation of autophagy-related proteins and aggregation on the surface of mitochondria, forming various pathways. Then lysosomes fuse with mitochondria and degrade, and mitophagy is completed
Paper: Mitophagy: a novel avenue for herbal medicines alleviating myocardial ischemia/reperfusion injury. Mengqi Liao, et al. Apoptosis. 2025 Sep 12;30(11-12). PMC12669375, F1
Pathway figure: Pathway and mechanism of mitophagy
